Text mining of the figure suggests these Homo sapiens genes: GPLD1, PGAP6, PIGA, PIGC, PIGH, PIGP, PIGQ, PIGY, ARV1, DPM2, PIGL, CLPTM1L, PGAP4, PGAP2, PGAP3, B3GALT4, PIGZ, PIGW, PIGM, PIGV, PIGN, PIGB, PIGX, PIGO, PIGF, PIGS, PIGK, PGAP1, PIGG, PIGT, PIGU

Caption: Biosynthetic pathway of GPI-APs. GPI biosynthesis is carried out in the ER, Golgi, and the cell surface through a series of catalytic reactions. It starts with the transfer of GlcNAc to PI. The first two steps occur on the cytoplasmic side of the ER, and then the modification of polysaccharides and lipids occurs on the luminal side of the ER and Golgi. Proportions of GPI-APs further undergo side chain modification
Paper: Why nature evolved GPI-anchored proteins: unique structure characteristics enable versatile cell surface functions. Qi Zhang, et al. Glycobiology. 2024 Dec;34(12). PMC11632373, F1
Pathway figure: Biosynthetic pathway of GPI-APs
